Glycosylphosphatidylinositol(GPI)-anchor biosynthesis
Source: KEGG, through Pathway Commons. Organism: Saccharomyces cerevisiae.
Linked maps: Glycerophospholipid metabolism; N-Glycan biosynthesis
Pathway Commons derived these pairs by rule from the database's reactions. Any PMIDs belong to those reactions, and may not test the pair.

Binary relations derived from the pathway's reactions:
Each of UDP-N-acetyl-alpha-D-glucosamine, 1-phosphatidyl-1D-myo-inositol is consumed under control of ERI1.
6-(N-acetyl-alpha-D-glucosaminyl)-1-phosphatidyl-1D-myo-inositol is used to produce 6-(alpha-D-glucosaminyl)-1-phosphatidyl-1D-myo-inositol, acetic acid.
palmitoyl-CoA is used to produce coenzyme A [PMID 9344464, 9691089, 11356169, 11790793, 14517221, 14711372 and 7 more].
dolichyl D-mannosyl phosphate is used to produce dolichyl phosphate [PMID 8861954, 11983712, 12030331, 12200473, 15148656, 15840742 and 2 more]; 6-O-[alpha-D-mannosyl-(1->4)-alpha-D-glucosaminyl]-O-acyl-1-phosphatidyl-1D-myo-inositol.
phosphatidylethanolamine is used to produce 6-[6-(2-aminoethylphosphoryl)-alpha-mannosyl-(1->6)-2-(2-aminoethylphosphoryl)-alpha-mannosyl-(1->6)-alpha-2-(2-aminoethylphosphoryl)mannosyl-(1->4)-alpha-glucosaminyl]-O-acyl-1-phosphatidyl-1D-myo-inositol, diglyceride.
UDP-N-acetyl-alpha-D-glucosamine is used to produce 6-(N-acetyl-alpha-D-glucosaminyl)-1-phosphatidyl-1D-myo-inositol; UDP [PMID 16100110].
1-phosphatidyl-1D-myo-inositol is used to produce 6-(N-acetyl-alpha-D-glucosaminyl)-1-phosphatidyl-1D-myo-inositol, UDP.
6-(alpha-D-glucosaminyl)-1-phosphatidyl-1D-myo-inositol is used to produce 6-(alpha-D-glucosaminyl)-1D-myo-inositol, coenzyme A, phosphatidic acid.
6-O-[alpha-D-mannosyl-(1->4)-alpha-D-glucosaminyl]-O-acyl-1-phosphatidyl-1D-myo-inositol is used to produce diglyceride.
6-O-\{alpha-D-mannosyl-(1->2)-alpha-D-mannosyl-(1->6)-2-O-[(2-aminoethyl)phosphoryl]-alpha-D-mannosyl-(1->4)-alpha-D-glucosaminyl\}-O-acyl-1-phosphatidyl-1D-myo-inositol is used to produce 6-[6-(2-aminoethylphosphoryl)-alpha-mannosyl-(1->6)-2-(2-aminoethylphosphoryl)-alpha-mannosyl-(1->6)-alpha-2-(2-aminoethylphosphoryl)mannosyl-(1->4)-alpha-glucosaminyl]-O-acyl-1-phosphatidyl-1D-myo-inositol, diglyceride, dolichyl phosphate.
ERI1 controls production of 6-(N-acetyl-alpha-D-glucosaminyl)-1-phosphatidyl-1D-myo-inositol, UDP.
palmitoyl-CoA reacts with 6-(alpha-D-glucosaminyl)-1-phosphatidyl-1D-myo-inositol.
dolichyl D-mannosyl phosphate reacts with 6-O-\{alpha-D-mannosyl-(1->2)-alpha-D-mannosyl-(1->6)-2-O-[(2-aminoethyl)phosphoryl]-alpha-D-mannosyl-(1->4)-alpha-D-glucosaminyl\}-O-acyl-1-phosphatidyl-1D-myo-inositol [PMID 15208306].
phosphatidylethanolamine reacts with 6-O-[alpha-D-mannosyl-(1->4)-alpha-D-glucosaminyl]-O-acyl-1-phosphatidyl-1D-myo-inositol [PMID 10069808, 10574991, 11159918]; 6-O-\{alpha-D-mannosyl-(1->2)-alpha-D-mannosyl-(1->6)-2-O-[(2-aminoethyl)phosphoryl]-alpha-D-mannosyl-(1->4)-alpha-D-glucosaminyl\}-O-acyl-1-phosphatidyl-1D-myo-inositol.
UDP-N-acetyl-alpha-D-glucosamine reacts with 1-phosphatidyl-1D-myo-inositol.

Genes (1): ERI1
Small molecules (17): 1-phosphatidyl-1D-myo-inositol; 6-(N-acetyl-alpha-D-glucosaminyl)-1-phosphatidyl-1D-myo-inositol; 6-(alpha-D-glucosaminyl)-1-phosphatidyl-1D-myo-inositol; 6-(alpha-D-glucosaminyl)-1D-myo-inositol; 6-O-[alpha-D-mannosyl-(1->4)-alpha-D-glucosaminyl]-O-acyl-1-phosphatidyl-1D-myo-inositol; 6-O-\{alpha-D-mannosyl-(1->2)-alpha-D-mannosyl-(1->6)-2-O-[(2-aminoethyl)phosphoryl]-alpha-D-mannosyl-(1->4)-alpha-D-glucosaminyl\}-O-acyl-1-phosphatidyl-1D-myo-inositol; 6-[6-(2-aminoethylphosphoryl)-alpha-mannosyl-(1->6)-2-(2-aminoethylphosphoryl)-alpha-mannosyl-(1->6)-alpha-2-(2-aminoethylphosphoryl)mannosyl-(1->4)-alpha-glucosaminyl]-O-acyl-1-phosphatidyl-1D-myo-inositol; UDP; UDP-N-acetyl-alpha-D-glucosamine; acetic acid; coenzyme A; diglyceride; dolichyl D-mannosyl phosphate; dolichyl phosphate; palmitoyl-CoA; phosphatidic acid; phosphatidylethanolamine